Possible Homo sapiens genes, matched automatically to the figure's text: FGF10, SRC, LAMTOR1, MTOR, ACSL1, FAS, BID, BCR, BTK, ARF1, BAD, STAT3, CGAS, IRF3

Caption: The role of N-myristoylation in the TME. This figure depicts comprehensive signaling networks modulated by protein N-myristoylation within the tumor microenvironment (TME). Detailed mechanisms include: 1. ARF1-mediated apoptosis suppression: N-myristoylation-dependent membrane localization of ADP-ribosylation factor 1 (ARF1) activates ribosomal protein S6 kinase 1 (RSK1), leading to phosphorylation and inhibition of the pro-apoptotic protein Bcl- 2-associated death promoter (BAD). This cascade negatively regulates apoptosis, enhancing tumor cell survival. 2. FGF10/FGFR/Src pathway: Myristoylation of Src kinase facilitates its stable anchoring to lipid raft microdomains, where it promotes fibroblast growth factor receptor (FGFR)-mediated phosphorylation of focal adhesion kinase (FAK). This signaling enhances cell adhesion, migration, and prostate tumor progression driven by paracrine signaling from fibroblast growth factor 10 (FGF10). 3. ARF1/STING-mediated autophagy: Myristoylation-dependent membrane recruitment of ARF1 potentiates stimulator of interferon genes (STING)-mediated autophagy flux, modulating innate immunity and tumor-immune cell interactions. This regulatory axis represents a novel immune evasion strategy exploited by tumors. 4. Apoptosis via PAK2 and Bid: Upon apoptosis induction, N-myristoylated caspase-cleaved C-terminal fragments of p21-activated kinase 2 (PAK2)and the pro-apoptotic protein BH3-interacting domain death agonist (Bid) efficiently translocate to mitochondrial membranes. This translocation accelerates cytochrome C release, activating the apoptosome and driving apoptosis through the c-Jun N-terminal kinase (JNK) pathway. 5. Autophagy via LAMTOR1 and mTORC1: N-myristoylation and S-palmitoylation of late endosomal/lysosomal adaptor, MAPK, and MTOR activator 1 (LAMTOR1) facilitate its lysosomal targeting, essential for the recruitment and activation of mechanistic target of rapamycin complex 1 (mTORC1). This regulatory pathway critically controls autophagy initiation, influencing cellular metabolism and survival within the nutrient-stressed TME. 6. Ferroptosis regulation via ACSL1-FSP1: Acyl-CoA synthetase long-chain family member 1 (ACSL1)-dependent N-myristoylation of ferroptosis suppressor protein 1 (FSP1) targets it to the plasma membrane, enhancing coenzyme Q10 (CoQ₁₀) reduction activity. This mechanism reduces lipid peroxide accumulation and lipophilic radical formation, protecting cancer cells from ferroptotic cell death. 7. Toll-like receptor 4 (TLR4) signaling activation via TRAM: Following stimulation with lipopolysaccharide (LPS) or pathogen-associated molecular patterns (PAMPs), myristoylated TRIF-related adaptor molecule (TRAM) rapidly relocates to plasma membrane microdomains. Protein kinase C epsilon (PKCε) phosphorylates TRAM, enhancing its binding affinity for the adaptor protein TIR-domain-containing adapter-inducing interferon-β (Trif). This complex subsequently activates interferon regulatory factor 3 (IRF3)-mediated type I interferon (IFN-I) production and nuclear factor-κB (NF-κB)-dependent proinflammatory cytokine secretion, orchestrating macrophage-driven inflammation within the TME. 8. B-cell receptor (BCR) signaling enhancement via Lyn kinase: Myristoylation and subsequent -palmitoylation of the Src-family kinase Lck/Yes-related novel protein tyrosine kinase (Lyn) stabilize B-cell receptor (BCR) complexes within lipid raft domains on the plasma membrane. This dual lipidation enhances BCR clustering, antigen recognition, and downstream signaling cascades mediated by phospholipase C gamma (PLCγ), augmenting adaptive immune responses within the TME. 9. ARF1-STING axis (extended detail): N-myristoylation of ARF1 enhances membrane association and subsequent interaction with STING, promoting STING aggregation and downstream activation of autophagy, shaping the tumor-immune interface. 10. Liquid–liquid phase separation (LLPS) via EZH2 and STAT3: Enhancer of zeste homolog 2 (EZH2)-mediated liquid–liquid phase separation (LLPS) is enhanced by N-myristoylation-driven hydrophobic interactions, facilitating formation of membraneless condensates. These condensates efficiently concentrate activators of signal transducer and activator of transcription 3 (STAT3), promoting STAT3 phosphorylation and subsequent transcriptional activation of oncogenic genes critical for tumor proliferation, immune evasion, and epigenetic reprogramming. ACSL1: Acyl-CoA synthetase long-chain family member 1; ARF1: ADP-ribosylation factor 1; BAD: Bcl- 2-associated death promoter; BCR: B-cell receptor; BTK: Bruton’s tyrosine kinase; CoQ₁₀: Coenzyme Q10; ct-Bid: Cleaved C-terminal fragment of BH3-interacting domain death agonist; ct-PAK2: Cleaved C-terminal fragment of p21-activated kinase 2; EZH2: Enhancer of zeste homolog 2; FAK: Focal adhesion kinase; Fas: Fas cell surface death receptor; FGF10: Fibroblast growth factor 10; FGFR: Fibroblast growth factor receptor; FRS2α: Fibroblast growth factor receptor substrate 2-alpha; FSP1: Ferroptosis suppressor protein 1; IFN: Interferon; IRF3: Interferon regulatory factor 3; JNK: c-Jun N-terminal kinase; LAMTOR1: Late endosomal/lysosomal adaptor, MAPK and MTOR activator 1; LPS: Lipopolysaccharide; Lyn: Lck/Yes-related novel protein tyrosine kinase; mTOR: Mechanistic target of rapamycin; NFKB: Nuclear factor-κB; NMT: N-myristoyltransferase; nt-Bid: N-terminal fragment of BH3-interacting domain death agonist; nt-PAK2: N-terminal fragment of p21-activated kinase 2; PAT: Protein acyltransferase; PAK2: p21-activated kinase 2; PKC-β: Protein kinase C beta; PKCε: Protein kinase C epsilon; PLCγ: Phospholipase C gamma; STAT3: Signal transducer and activator of transcription 3; STING: Stimulator of interferon genes; TLR4: Toll-like receptor 4; TRAM: TRIF-related adaptor molecule
Paper: Protein lipidation in the tumor microenvironment: enzymology, signaling pathways, and therapeutics. Mengke Xu, et al. Mol Cancer. 2025;24(NA). PMC12057185, F4
Pathway figure: N-myristoylation in the TME
